Regulon: SPy1285 regulon
Species: Streptococcus uberis 0140J
Database: RegPrecise 3
Biological process: Transport
Regulator family: GntR/Others
Regulator locus tag: SUB1003
Regulog: SPy1285 - Streptococcaceae
Regulator type: Transcription factor
Regulation mode: repressor
Size: 9 genes in 3 operons
Method: comparative genomics reconstruction; positions are relative to the first gene's start codon

Regulated operons:
- SPy1285-SPy1286-SPy1287. Site: CTGTACCATTTAAATAGTACAA at -54 (score 6.5). Genes: SPy1285 (SUB1003): Predicted transcriptional regulator, GntR family; SPy1286 (SUB1004): Predicted ABC transporter, ATP-binding protein 1; SPy1287 (SUB1005): Predicted ABC transporter, ATP-binding protein 2.
- SPy0836-SPy0837-SPy0838. Site: TTGTCTTATATTAATAATACAA at -37 (score 6.5). Genes: SPy0836 (SUB0736): Predicted ABC transporter, periplasmic protein; SPy0837 (SUB0737): Predicted ABC transporter, ATP-binding protein; SPy0838 (SUB0738): Predicted ABC transporter, permease protein.
- SAG0279-SAG0280-SAG0281. Site: TTGTATTAGATTAAAAGTACAA at -34 (score 5.7). Genes: SAG0279 (SUB1426): hypothetical protein; SAG0280 (SUB1425): ABC-type multidrug transport system, ATPase component; SAG0281 (SUB1424): ABC transporter permease protein.
